A biosynthetic gene cluster
Organism: Myxococcus fulvus Mx f50 (NCBI taxon 33)
Biosynthetic class: NRPS, Type I; PKS, Type I
Locus: KF356280.1. Evidence linking the locus to the compound: Enzymatic assays [doi:10.1039/c5sc01013f]; Knock-out studies [doi:10.1002/cbic.201300289]; Heterologous expression [doi:10.1016/j.ymben.2017.10.004]
Annotation: completeness complete, quality high, entry pending.

Genes, in cluster order
- mxnA (AGS77281.1; 798 aa, + strand): acyltransferase-enoylreductase. predicted role: biosynthetic; domain order PKS_AT
- mxnB (AGS77282.1; 335 aa, + strand): ketosynthase. predicted role: biosynthetic, additional; domains fabH
- mxnC (AGS77283.1; 83 aa, + strand): acyl carrier protein. predicted role: biosynthetic, additional; domain order PP-binding
- mxnD (AGS77284.1; 423 aa, + strand): ketosynthase. predicted role: biosynthetic; domain order PKS_KS(Iterative-KS)
- mxnE (AGS77285.1; 410 aa, + strand): hydroxymethylglutaryl-CoA synthase. predicted role: biosynthetic, additional
- mxnF (AGS77286.1; 253 aa, + strand): enoyl-CoA hydratase/isomerase. predicted role: biosynthetic, additional; domain order ECH
- mxnG (AGS77287.1; 254 aa, + strand): enoyl-CoA hydratase/isomerase. predicted role: biosynthetic, additional; domain order ECH
- mxnH (AGS77288.1; 286 aa, + strand): carboxyl-methyltransferase
- mxnI (AGS77289.1; 3906 aa, + strand): hybrid polyketide synthase/nonribosomal peptide synthetase. predicted role: biosynthetic; domain order PKS_KS(Trans-AT-KS) - Trans-AT_docking - AMP-binding - ACP - PKS_KS(Trans-AT-KS) - PKS_DHt - PKS_DH2 - PKS_KR - PP-binding - PKS_KS(Trans-AT-KS) - Trans-AT_docking
- mxnJ (AGS77290.1; 3862 aa, + strand): polyketide synthase. predicted role: biosynthetic; domain order PKS_DH2 - PKS_PP - PKS_KS(Trans-AT-KS) - Trans-AT_docking - PKS_DH2 - PKS_KR - cMT - PKS_PP - PKS_KS(Trans-AT-KS) - Trans-AT_docking - PP-binding - PKS_KS(Trans-AT-KS) - PP-binding - Trans-AT_docking - PKS_PP
- mxnK (AGS77291.1; 6045 aa, + strand): polyketide synthase. predicted role: biosynthetic; domain order PKS_KS(Trans-AT-KS) - PKS_DH - PKS_KR - PP-binding - PKS_KS(Trans-AT-KS) - PP-binding - PKS_KS(Trans-AT-KS) - Trans-AT_docking - ACP_beta - PKS_KS(Trans-AT-KS) - Trans-AT_docking - PKS_DH2 - PKS_KR - cMT - PKS_PP - PKS_KS(Trans-AT-KS) - Trans-AT_docking - PP-binding
- mxnL (AGS77292.1; 582 aa, + strand): hypothetical protein
- mxnM (AGS77293.1; 326 aa, + strand): acyltransferase. predicted role: biosynthetic; domain order PKS_AT

References: doi:10.1039/c5sc01013f, doi:10.1002/cbic.201300289, doi:10.1016/j.ymben.2017.10.004, doi:10.7164/antibiotics.36.1651

This cluster makes Myxopyronin A (MIBiG BGC0003117).

Compounds
- Myxopyronin A: also called Myxoporin A; C23H31NO6, 417.2151 Da; class Linear polyketide, Lactone; SMILES CCC/C(=C/C=C(\C)/C(=O)C1=C(C=C(OC1=O)[C@H](C)CC/C=C/NC(=O)OC)O)/C; bioactivity: anti-Gram-positive at 1.0 µg/mL, anti-Gram-negative at 0.8 µg/mL, antifungal at 100.0 µg/mL; structure evidence: Mass spectrometry [doi:10.1016/j.ymben.2017.10.004]; database ids pubchem:135455925, npatlas:NPA010061